D-Alanine metabolism

ModelSEED model template for microbial. Each reaction is followed by the functional roles that bring it into a model.

L-Alanine <=> D-Alanine (rxn00283; conditional)
  requires: Alanine racemase, biosynthetic (EC 5.1.1.1) OR Alanine racemase, catabolic (EC 5.1.1.1) OR Alanine racemase (EC 5.1.1.1)
2-Oxoglutarate + D-Alanine <=> Pyruvate + D-Glutamate (rxn00849; conditional)
  requires: D-alanine aminotransferase (EC 2.6.1.21) OR D-amino-acid transaminase (EC 2.6.1.21)
Pyruvate + D-Amino acid <=> D-Alanine + 2-Oxo acid (rxn05982; conditional)
  requires: D-amino-acid transaminase (EC 2.6.1.21)
ATP + D-Alanine + (D-Ala1->2Gro-1-P)n <=> ADP + Phosphate + H+ + D-Alanyl-alanyl-poly(glycerolphosphate) (rxn06669; conditional)